Reaction: UDP + quercetin 7-O-beta-D-glucoside = UDP-alpha-D-glucose + CPD-520
Not balanced or not checked.
Compounds:
- UDP (MNXM1102128; chebi:58223), C9H11N2O12P2, charge -3, SMILES O=C1C=CN([C@@H]2O[C@H](COP(=O)([O-])OP(=O)([O-])[O-])[C@@H](O)[C@H]2O)C(=O)N1
- quercetin 7-O-beta-D-glucoside (MNXM739092; chebi:28529), C21H20O12, charge 0, SMILES O=C1C(O)=C(C2=CC(O)=C(O)C=C2)OC2=C1C(O)=CC(O[C@@H]1O[C@H](CO)[C@@H](O)[C@H](O)[C@H]1O)=C2
- UDP-alpha-D-glucose (MNXM1364019; chebi:58885), C15H22N2O17P2, charge -2, SMILES O=C1C=CN([C@@H]2O[C@H](COP(=O)([O-])OP(=O)([O-])O[C@H]3O[C@H](CO)[C@@H](O)[C@H](O)[C@H]3O)[C@@H](O)[C@H]2O)C(=O)N1
- CPD-520 (MNXM507048; seedM:cpd29736)

The same reaction in each source database:
- ModelSEED: UDP-glucose + CPD-520 = UDP + Quercetin 7-O-glucoside

Names: RXN-8264; reac_1020

Source identifiers: ModelSEED rxn30950
MetaNetX MNXR179526
